GPCRs, class A rhodopsin-like
Rattus norvegicus pathway, WikiPathways WP473
This pathway was inferred from Homo sapiens pathway WP455(r21638)] with a 80% conversion rate.
Classified as: G protein mediated signaling pathway

This pathway was created using the GPCRDB (Horn et al., 1998), http://www.gpcr.org/7tm/ (originally at http://www.cmbi.kun.nl/7tm/). The groupings are based on the GPCR phylogenetic tree available from the GPCRDB and the training sets used by Karchin et al. (Bioinformatics, 2002, pg. 147-159). The labels indicate children and grandchildren of the various classes of GPCRs as described by these references.

Interactions (the order is not curated; it follows the arrows of the diagram):
1. Prostaglandin binds (Ptger1, Ptger4, Ptgfr, Ptger2, Ptger3, Ptgir, Tbxa2r, PTGDR (Ptgdrl1))
2. Histamine binds (Hrh3, Hrh1, Hrh2)
3. Serotonin binds (Htr2b, Htr1f, Htr4, Htr1b, Htr5a, Htr6, HTR1E, Htr1a, Htr2a, Htr7, Htr2c, Htr1d)
4. Angiotensin II binds (Agtr1a, Agtr2)
5. Dopamine binds (Drd2, Drd4, Drd3, Drd5, Drd1a)
6. Bradykinin binds (Bdkrb1, Bdkrb2)

Also drawn, without a connecting line: (Fpr1, Fpr2, Fpr3); (F2rl1, Galr2, F2RL3, GALR1, Oxtr, Avpr1b, F2rl2, Galr3, Avpr2, Avpr1a); (Oprk1, Oprd1); (Mtnr1b, Mtnr1a, Gpr50); (Ednra, Ednrb); (GPR32, Cmklr1, Gpr44 (Ptgdr2), Gper (Gper1)); (Cysltr2, Gpr45, Cysltr1); (MC1R, Mc2r, Mc3r, Mc4r, Mc5r); (NPY6R, NPY1R, Npy5r, Ppyr1 (Npy4r), Npy2r); (Nmur2, Nmur1); (GPR42, Ffar3, Ffar1, Ffar2); (Hcrtr1, Hcrtr2, Npffr2, Npffr1); (GPR77 (C5ar2), C3ar1); (Adora1, Adora2a, Adora3, Adora2b); (P2ry13, P2ry14, Gpr87, P2ry12); (Cckbr, Cckar); (Il8rb (Cxcr2), Il8ra (Cxcr1)); (Olr1467 (Or1e1c), OR3A3, OR10H3, OR7C1, Olr1730 (Or5v1b), Olr1086 (Or7c70), Olr1201 (Or8b8), Olr1075 (Or7a41), Olr836 (Or13c7d), OR2J2, OR1G1, Olr231 (Or10a4), Olr1073 (Or7a44), OR2B6, Olr1662 (Or2w1), OR2B3, Olr1750 (Or2h2), Olr464 (Or5ap2b), OR1D2, OR1F1, OR1D5, Olr227 (Or10a5), Olr226 (Or6a2), OR1C1, Olr808 (Or2f2), Olr1654 (Or2b2), OR10H1, Olr1329 (Or8d6), Olr1512 (Or3a1e), OR2A4, Olr1579 (Or10j27), OR1A1, Olr1671 (Or2j3), Olr588 (Or5i1), OR2D2, Olr1077 (Or7a36), OR10H2, OR2J1, OR2N1P, Olr1517 (Or3a1), OR1D4, OR1A2, Olr806 (Or2f1), Olr420 (Or1q1), Q9UDD9, Olr1743 (Or11a4), Olr1466 (Or1e1), Olr1356 (Or2c1), Olr811 (Or6b1), Olr1749 (Or2h1), Olr1087 (Or1i2), OR3A4); (Adrb1, Adrb3, Adrb2); (Cxcr5, Cxcr3, Cxcr4); (Sstr5, Sstr4, Sstr2, Sstr1, Sstr3); (MLNR, Trhr, Ghsr); (Gpr52, GPR17, GPR8, Gpr15, GPR6, Gpr19, Gpr22, Gpr31, Mchr1, Gpr1 (Cmklr2), Gpr63, Npbwr1, Prlhr, Gpr3, Gpr21, Gpr4, Gpr20, Gpcr12 (Gpr12), Gpr25); (NTSR2, Ntsr1, Gpr83); (Chrm2, Chrm4, Chrm3, Chrm1, Chrm5); (Cnr1, Cnr2); (P2ry10, P2ry4, P2ry6, Lpar5, P2ry1, Ltb4r, Gpr35, Gpr174, P2RY11, Lpar4, P2ry5 (Lpar6), Sucnr1); (Gpr37l1, Gpr37); (MAS1L, GPR39, RGD1563245 (Gpr161), Gpr34, Gpr68, Gpr65, GPR109B, Gpr81 (Hcar1), Gpr171, Gpr18, Gpr75); (Rrh, Rgr, Opn4, Opn3); (Gpr85, Gpr173, Gpr27); (Xcr1, LOC685243 (Ackr4), Ccr10, Ccr7); (Ccr4, Ccr8, Ccr3, Ccrl2, Ccr6, Ccbp2 (Ackr2), CCR2, Ccr1, Ccr5, Ccr9); (Nmbr, Grpr, Brs3); (Oprm1, Oprl1); (OR12D3, Olr1693 (Or14j1), Olr1606 (Or2t1), Olr217 (Or2ag1)); (Cxcr7 (Ackr3), Mas1); (OPN1MW, Rho, Opn1sw, Opn1mw); (ADRA2A, Adra2c, Adra1b, Adra1a, Adra1d, Adra2b); Cx3cr1; Ptafr; Aplnr; Fshr; F2r; Lhcgr; P2ry2

Genes and proteins (238): Gpr32, Or1e1c, Rrh, Xcr1, Ccr4, Drd2, Gpr52, Mc1r, P2ry10, Oprm1, F2rl1, P2ry4, Htr2b, Cysltr2, Mtnr1b, Htr1f, Or5v1b, Mas1l, Cnr1, Gpr85, Cxcr5, Ackr4, Gpr17, P2ry6, Galr2, Sstr5, Or7c70, Ntsr2, Cx3cr1, Gpr15, Gpr37l1, Sstr4, Gpr6, Or8b8, P2ry2, Lpar5, Gpr39, Sstr2, Drd4, Or7a41, Ccr8, Chrm2, Hcrtr1, Oprl1, Cxcr3, Mtnr1a, Opn1mw, Fpr1, Oprk1, F2rl3, Ptger1, Ptger4, Rgr, Ptgfr, Or13c7d, Cnr2, Adra2a, Mlnr, Htr4, Or10a4, Adora1, Nmbr, Nmur2, Trhr, Opn4, Htr1b, Gpr19, Gpr22, Rho, F2r, Adora2a, Fpr2, Or7a44, Sstr1, Cmklr1, Nmur1, Adra2c, Adora3, Gpr31, Ffar3, Mchr1, Gpr161, Ptafr, Galr1, Agtr1a, Chrm4, Or2w1, Ptger2, Or2h2, Oxtr, Or5ap2b, Hcrtr2, Gpr37, Gpr173, Adra1b, Gpr34, Gpr50, Or1d2, Lhcgr, P2ry1, Htr5a, Or10a5, Adrb1, Gpr68, Htr6, Ptger3, Ltb4r, Npy1r, Or6a2, Gpr65, Gpr35, Cmklr2, P2ry13, Or14j1, Ccr3, Grpr, Htr1a, Or2f2, Cxcr2, Or2b2, Gpr174, Drd3, Or10h1, Npffr2, Or8d6, Gpr63, Ptgir, Opn3, Npbwr1, Prlhr, Gpr45, Ccrl2, Opn1sw, Hcar1, Or3a1e, Ccr6, Fshr, C5ar2, Avpr1b, Cxcr1, P2ry14, Gpr3, Or10j27, Fpr3, Oprd1, Or1a1, Hrh3, Ptgdr2, P2ry11, Lpar4, Adora2b, F2rl2, Or2j3, Or5i1, Ffar1, Ackr2, Cckbr, Npy5r, Adrb3, Or2d2, Adra1a, Ackr3, Ffar2, Or7a36, Gpr87, Galr3, Htr2a, Chrm3, Brs3, Ednra, Or3a1, Ccr2, Or2t1, Aplnr, Mc2r, Drd5, Gpr21, Lpar6, Tbxa2r, Adrb2, Adra1d, Sucnr1, Mc3r, Ptgdrl1, Cysltr1, Gper1, Gpr4, Adra2b, Gpr20, Ccr1, Ntsr1, Agtr2, C3ar1, Mc4r, Avpr2, Gpr27, Chrm1, Hrh1, Npy4r, Avpr1a, Ccr10, Ghsr, Or2ag1, Or2f1, Npffr1, Htr7, Hrh2, P2ry12, Htr2c, Gpr171, Or1q1, Mas1, Mc5r, Drd1, Gpr18, Cckar, Ednrb, Bdkrb1, Or11a4, Or1e1, Bdkrb2, Or2c1, Gpr83, Npy2r, Sstr3, Htr1d, Or6b1, Cxcr4, Gpr75, Ccr5, Gpr12, Ccr7, Gpr25, Ccr9, Or2h1, Or1i2, Chrm5, Or3a4

Metabolites: Dopamine, Bradykinin, Prostaglandin, Serotonin, Angiotensin II, Histamine

Diagram labels: Olfactory; GP40 like; ORPH LGR like (hormone receptors); Cannabis; Opioid; Amine Acetylcholine (muscarinic); C5a anaphylatoxin; BONZO receptors (CXC6R); Adrenomedullin (G10D); CCK; Platelet activating factor; Fmet-leu-phe; Chemokine receptor-like; Thyrotropin-releasing hormone and Secretagogue; Other Chemokine Receptors; Class A Orphans; Somatostatin; Adrenoceptors Alpha Adrenoceptors; APJ like; Neuromedin U; Melatonin; Interleukin-8; Nucleotide-like Adenosine; Endothelin; Hormone protein Follicle stimulating hormone; Thrombin; Chemokine C-C Chemokine; Class A Orphan/other Platelet ADP & KI01 receptors; Melanocortin; Beta Adrenoceptors; Lutropin-choriogonadotropic hormone; Vasopressin-like; Purinoceptors; Purinoceptor type Y; (Rhod)opsin Rhodopsin Vertebrate; Bombesin; SREB; Neuropeptide Y; GPR45 like; Rhodopsin Other; Mas proto-oncogene; Olfactory Other; C-X-C Chemokine; Orexin & neuropeptide FF; Neuropeptide Y / peptide YY